Organism: Homo sapiens
Source: Lambert2018, binding domain

Members (16):
- AHCTF1, AHDC1, AKNA, ASH1L, CBX2, DNTTIP1, DOT1L, GLYR1, HMGA1, HMGA2, PHF20, PHF21A, PRR12, SCML4, SETBP1, SRCAP

Category: AT hook